ATP6AP2: pathway-derived functional interactions
Reactome functional interaction network. Organism: Homo sapiens.

ATP6AP2 acts on [activation, catalysis] AGT.
ATP6AP2 is functionally linked, without direction, to [same complex, shared input] FZD8, LRP6, WNT3A.
ATP6AP2 is functionally linked, without direction, to [same complex] REN.